Reaction: cyclohexane-1-carbonyl-CoA:electron transfer flavoprotein oxidoreductase
KEGG reaction R10601

[Equation]
Cyclohexane-1-carbonyl-CoA + Electron-transferring flavoprotein <=> Cyclohex-1-ene-1-carbonyl-CoA + Reduced electron-transferring flavoprotein

[Compounds]
  Electron-transferring flavoprotein (C04253)
  Reduced electron-transferring flavoprotein (C04570)
  Cyclohex-1-ene-1-carbonyl-CoA (C09811, C28H44N7O17P3S)
  Cyclohexane-1-carbonyl-CoA (C09823, C28H46N7O17P3S)

[Substrate-product pairs]
  Cyclohex-1-ene-1-carbonyl-CoA / Cyclohexane-1-carbonyl-CoA (RC02035)

[Pathways]
  Benzoate degradation (map00362)
  Metabolic pathways (map01100)
  Microbial metabolism in diverse environments (map01120)

[Enzymes]
  cyclohexane-1-carbonyl-CoA dehydrogenase (electron-transfer flavoprotein) (EC 1.3.8.11)

[Orthologs]
  cyclohexane-1-carbonyl-CoA dehydrogenase (K19067)

[Cross-references]
  RHEA: 38938
